Complex: BCR-ABL (fusion kinase)-GRB2-SOS1 complex
Species: Homo sapiens
Database: CORUM
Description: There exist both wild-type and mutant forms of BCR-ABL (PMID: 14559829, 15256422). The cytosolic 185 and 210 kDa Bcr-Abl protein tyrosine kinases play important roles in the development of Philadelphia chromosome positive (Ph+) chronic myelogenous leukemia (CML) and acute lymphoblastic leukemia (Ph+ ALL). p185 and p210 Bcr-Abl contain identical abl-encoded sequences juxtaposed to a variable number of bcr-derived amino acids. The mitogenic and transforming activities of tyrosine kinases involve stimulation of the Ras pathway (PMID: 8112292). It was shown that Grb2 binds to the Tyr177 autophosphorylation site on Bcr-Abl.
Functions: protein tyrosine kinase activity; Ras protein signal transduction; growth factor receptor binding; protein tyrosine kinase binding
Disease: Chimeric bcr-abl oncogene is involved in Philadelphia chromosome positive (Ph+) chronic myelogenous leukemia (CML) and acute lymphoblastic leukemia (Ph+ ALL).
Drugs: The multi-kinase inhibitors dasatinib and bosutinib inhibit both ABL and SRC kinases and are used for the treatment of imatinib-resistant and -sensitive BCR-ABL-positive malignancies (PMID: 23872305).
Cell line: K562 cell line, SUP-BI5 cell line
Purification: anti bait coimmunoprecipitation
Reference: PMID 8112292

Subunits (3):
- SOS1 (SOS Ras/Rac guanine nucleotide exchange factor 1): Son of sevenless homolog 1
- GRB2 (growth factor receptor bound protein 2): Growth factor receptor-bound protein 2
- BCR/ABL fusion: BCR/ABL p210 fusion protein
